Pathway: N(7)-methylguanine-tRNA biosynthesis
Organism: Listeria monocytogenes serotype 4b (strain F2365)

Class: tRNA modification

Member: tRNA (guanine-N(7)-)-methyltransferase, gene trmB (LMOf2365_1637), UniProt Q71Z52, EC 2.1.1.33
  guanosine(46) in tRNA + S-adenosyl-L-methionine = N(7)-methylguanosine(46) in tRNA + S-adenosyl-L-homocysteine [RHEA:42708]
  Evidence for the pathway: by sequence model
